Possible Homo sapiens genes, matched automatically to the figure's text: CYP26B1, NES, AD11, AD13, IDH3B, IDH1, PC

Caption: (A) Summary of the experimental setup.(B) Schematic integration of metabolomics results on HSCs+MPP1 and MPPs. Quantification is depicted as fold change (FC) + SD relative to HSCs+MPP1. Metabolite names and dots (upregulated in HSCs+MPP1)are shown in red (upregulated in MPPs) and blue. RNA-seq expression data of enzymes (padj. < 0.1) are shown as colored lines (red, upregulated in HSCs; blue, upregulated in MPPs; see also ). n = 6–12; two to three independent experiments per metabolite; unpaired Student’s t test; *p < 0.05, **p < 0.01, ***p < 0.001.(C) GSEA of selected Reactome pathways on RNA-seq data enriched in HSCs and MPPs (n = 3).(D) GSEA of selected Reactome pathways on ranked differential OCRs between HSCs and MPPs in ATAC-seq.(E) Gene tracks of the Cyp26b1 locus with corresponding RNA-seq, ATAC-seq, and H3K4me3 and H3K27me3 ChIP-seq coverage files.(F) MTE plots integrating metabolomics, RNA-seq, ATAC-seq, and H3K4me3 and H3K27me3 ChIP-seq data on selected KEGG pathways. Depicted is log2FC between HSCs(+MPP1) and MPPs (red, upregulated in HSCs; blue, upregulated in MPPs). Significance was calculated using an unpaired Student’s t test (metabolomics dataset; *p < 0.05, **p < 0.01, ***p < 0.001) or by DESeq2 padj. value (sequencing datasets; *p < 0.1, **p < 0.05, ***p < 0.01).Inner circles indicate the average tendencies of the entire KEGG pathway per dataset, and outer circles show individual genes/metabolites. n indicates the number of biological replicates.
Paper: Multilayer omics analysis reveals a non-classical retinoic acid signaling axis that regulates hematopoietic stem cell identity. Katharina Schönberger, et al. Cell Stem Cell. ;29(1):131-148.e10. PMC9093043, F1
Pathway figure: Metabolic and epigenetic landscape of HSCs and downstream progenitors
